4-hydroxy-tetrahydrodipicolinate synthase
Rhea reaction RHEA:34171 (part 2 of 2)

Enzyme classification: EC 4.3.3.7, 4-hydroxy-tetrahydrodipicolinate synthase
Equation: L-aspartate 4-semialdehyde + pyruvate = (2S,4S)-4-hydroxy-2,3,4,5-tetrahydrodipicolinate + H2O + H(+)
Left side:
- L-aspartate 4-semialdehyde [L-aspartic acid 4-semialdehyde zwitterion]: CHEBI:537519; formula C4H7NO3, charge 0; SMILES [NH3+][C@@H](CC=O)C(=O)[O-]
- pyruvate: CHEBI:15361; formula C3H3O3, charge -1; SMILES CC(=O)C(=O)[O-]
Right side:
- (2S,4S)-4-hydroxy-2,3,4,5-tetrahydrodipicolinate [(2S,4S)-4-hydroxy-2,3,4,5-tetrahydrodipicolinate(2−)]: CHEBI:67139; formula C7H7NO5, charge -2; SMILES O=C([O-])C1=N[C@H](C(=O)[O-])C[C@H](O)C1
- H2O [water]: CHEBI:15377; formula H2O, charge 0; SMILES O
- H(+) [hydron]: CHEBI:15378; formula H, charge 1; SMILES [H+]
Reaction SMILES (left to right): [H]C(=O)C[C@H]([NH3+])C(=O)[O-].CC(=O)C(=O)[O-]>>O=C([O-])C1=N[C@H](C(=O)[O-])C[C@H](O)C1.[H]O[H].[H+]
Status: approved, chemically balanced.
Gene Ontology function: GO:0008840 4-hydroxy-tetrahydrodipicolinate synthase activity
Cross-references: EcoCyc DIHYDRODIPICSYN-RXN; MetaCyc DIHYDRODIPICSYN-RXN; KEGG R10147

- Methanococcoides burtonii (strain DSM 6242 / NBRC 107633 / OCM 468 / ACE-M): dapA, 4-hydroxy-tetrahydrodipicolinate synthase (Q12ZG2; by sequence model)
- Methanococcus aeolicus (strain ATCC BAA-1280 / DSM 17508 / OCM 812 / Nankai-3): dapA, 4-hydroxy-tetrahydrodipicolinate synthase (A6UVG7; by sequence model)
- Methanococcus maripaludis (strain C5 / ATCC BAA-1333): dapA, 4-hydroxy-tetrahydrodipicolinate synthase (A4FYQ3; by sequence model)
- Methanococcus maripaludis (strain C6 / ATCC BAA-1332): dapA, 4-hydroxy-tetrahydrodipicolinate synthase (A9A656; by sequence model)
- Methanococcus maripaludis (strain C7 / ATCC BAA-1331): dapA, 4-hydroxy-tetrahydrodipicolinate synthase (A6VJM9; by sequence model)
- Methanococcus maripaludis (strain DSM 14266 / JCM 13030 / NBRC 101832 / S2 / LL): dapA, 4-hydroxy-tetrahydrodipicolinate synthase (Q6LZP8; by sequence model)
- Methanococcus vannielii (strain ATCC 35089 / DSM 1224 / JCM 13029 / OCM 148 / SB): dapA, 4-hydroxy-tetrahydrodipicolinate synthase (A6US71; by sequence model)
- Methanocorpusculum labreanum (strain ATCC 43576 / DSM 4855 / Z): dapA, 4-hydroxy-tetrahydrodipicolinate synthase (A2SQU8; by sequence model)
- Methanoculleus marisnigri (strain ATCC 35101 / DSM 1498 / JR1): dapA, 4-hydroxy-tetrahydrodipicolinate synthase (A3CVI7; by sequence model)
- Methanopyrus kandleri (strain AV19 / DSM 6324 / JCM 9639 / NBRC 100938): dapA, 4-hydroxy-tetrahydrodipicolinate synthase (Q8TUZ4; by sequence model)
- Methanosarcina acetivorans (strain ATCC 35395 / DSM 2834 / JCM 12185 / C2A): dapA, 4-hydroxy-tetrahydrodipicolinate synthase (Q8THP1; by sequence model)
- Methanosarcina barkeri (strain Fusaro / DSM 804): dapA, 4-hydroxy-tetrahydrodipicolinate synthase (Q46DC4; by sequence model)
- Methanosarcina mazei (strain ATCC BAA-159 / DSM 3647 / Goe1 / Go1 / JCM 11833 / OCM 88) (Methanosarcina frisia): dapA, 4-hydroxy-tetrahydrodipicolinate synthase (Q8PXL7; by sequence model)
- Methanosphaera stadtmanae (strain ATCC 43021 / DSM 3091 / JCM 11832 / MCB-3): dapA, 4-hydroxy-tetrahydrodipicolinate synthase (Q2NHW2; by sequence model)
- Methanosphaerula palustris (strain ATCC BAA-1556 / DSM 19958 / E1-9c): dapA, 4-hydroxy-tetrahydrodipicolinate synthase (B8GKG7; by sequence model)
- Methanospirillum hungatei JF-1 (strain ATCC 27890 / DSM 864 / NBRC 100397 / JF-1): dapA, 4-hydroxy-tetrahydrodipicolinate synthase (Q2FNR0; by sequence model)
- Methanothermobacter thermautotrophicus (strain ATCC 29096 / DSM 1053 / JCM 10044 / NBRC 100330 / Delta H) (Methanobacterium thermoautotrophicum): dapA, 4-hydroxy-tetrahydrodipicolinate synthase (O26892; by sequence model)
- Methanothrix thermoacetophila (strain DSM 6194 / JCM 14653 / NBRC 101360 / PT) (Methanosaeta thermophila): dapA, 4-hydroxy-tetrahydrodipicolinate synthase (A0B7E1; by sequence model)
- Methylibium petroleiphilum (strain ATCC BAA-1232 / LMG 22953 / PM1): dapA, 4-hydroxy-tetrahydrodipicolinate synthase (A2SIX7; by sequence model)
- Methylobacterium radiotolerans (strain ATCC 27329 / DSM 1819 / JCM 2831 / NBRC 15690 / NCIMB 10815 / 0-1): dapA, 4-hydroxy-tetrahydrodipicolinate synthase (B1LTD9; by sequence model)
- Methylococcus capsulatus (strain ATCC 33009 / NCIMB 11132 / Bath): dapA, 4-hydroxy-tetrahydrodipicolinate synthase (Q60B13; by sequence model)
- Microcystis aeruginosa (strain NIES-843 / IAM M-2473): dapA, 4-hydroxy-tetrahydrodipicolinate synthase (B0JL91; by sequence model)
- Moorella thermoacetica (strain ATCC 39073 / JCM 9320): dapA, 4-hydroxy-tetrahydrodipicolinate synthase (Q2RJK7; by sequence model)
- Mycobacterium bovis (strain ATCC BAA-935 / AF2122/97): dapA, 4-hydroxy-tetrahydrodipicolinate synthase (P63946; by sequence model)
- Mycobacterium bovis (strain BCG / Pasteur 1173P2): dapA, 4-hydroxy-tetrahydrodipicolinate synthase (A1KM94; by sequence model)
- Mycobacterium bovis (strain BCG / Tokyo 172 / ATCC 35737 / TMC 1019): dapA, 4-hydroxy-tetrahydrodipicolinate synthase (C1AFL5; by sequence model)
- Mycobacterium leprae (strain Br4923): dapA, 4-hydroxy-tetrahydrodipicolinate synthase (B8ZRR3; by sequence model)
- Mycobacterium leprae (strain TN): dapA, 4-hydroxy-tetrahydrodipicolinate synthase (Q9CBW4; by sequence model)
- Mycobacterium tuberculosis (strain ATCC 25177 / H37Ra): dapA, 4-hydroxy-tetrahydrodipicolinate synthase (A5U6A6; by sequence model)
- Mycobacterium tuberculosis (strain ATCC 25618 / H37Rv): dapA, 4-hydroxy-tetrahydrodipicolinate synthase (P9WP25; by sequence model)
- Mycobacterium tuberculosis (strain CDC 1551 / Oshkosh): dapA, 4-hydroxy-tetrahydrodipicolinate synthase (P9WP24; by sequence model)
- Mycolicibacterium gilvum (strain PYR-GCK) (Mycobacterium gilvum (strain PYR-GCK)): dapA, 4-hydroxy-tetrahydrodipicolinate synthase (A4TCJ3; by sequence model)
- Mycolicibacterium paratuberculosis (strain ATCC BAA-968 / K-10) (Mycobacterium paratuberculosis): dapA, 4-hydroxy-tetrahydrodipicolinate synthase (Q73VZ7; by sequence model)
- Natranaerobius thermophilus (strain ATCC BAA-1301 / DSM 18059 / JW/NM-WN-LF): dapA, 4-hydroxy-tetrahydrodipicolinate synthase (B2A3B2; by sequence model)
- Natronomonas pharaonis (strain ATCC 35678 / DSM 2160 / CIP 103997 / JCM 8858 / NBRC 14720 / NCIMB 2260 / Gabara) (Halobacterium pharaonis): dapA, 4-hydroxy-tetrahydrodipicolinate synthase (Q3ISQ0; by sequence model)
- Neisseria gonorrhoeae (strain ATCC 700825 / FA 1090): dapA, 4-hydroxy-tetrahydrodipicolinate synthase (Q5F849; by sequence model)
- Neisseria meningitidis serogroup A / serotype 4A (strain DSM 15465 / Z2491): dapA, 4-hydroxy-tetrahydrodipicolinate synthase (Q9JUU9; by sequence model)
- Neisseria meningitidis serogroup B (strain ATCC BAA-335 / MC58): dapA, 4-hydroxy-tetrahydrodipicolinate synthase (Q9JZR4; by sequence model)
- Neisseria meningitidis serogroup C (strain 053442): dapA, 4-hydroxy-tetrahydrodipicolinate synthase (A9M4C8; by sequence model)
- Neisseria meningitidis serogroup C / serotype 2a (strain ATCC 700532 / DSM 15464 / FAM18): dapA, 4-hydroxy-tetrahydrodipicolinate synthase (A1KTJ9; by sequence model)
- Nicotiana tabacum (Common tobacco): DHPS1, 4-hydroxy-tetrahydrodipicolinate synthase, chloroplastic (Q42948)
- Nitratidesulfovibrio vulgaris (strain ATCC 29579 / DSM 644 / CCUG 34227 / NCIMB 8303 / VKM B-1760 / Hildenborough) (Desulfovibrio vulgaris): dapA, 4-hydroxy-tetrahydrodipicolinate synthase (Q72AX2; by sequence model)
- Nitratidesulfovibrio vulgaris (strain DP4) (Desulfovibrio vulgaris): dapA, 4-hydroxy-tetrahydrodipicolinate synthase (A1VCZ9; by sequence model)
- Nitratidesulfovibrio vulgaris (strain DSM 19637 / Miyazaki F) (Desulfovibrio vulgaris): dapA, 4-hydroxy-tetrahydrodipicolinate synthase (B8DKU0; by sequence model)
- Nitratiruptor sp. (strain SB155-2): dapA, 4-hydroxy-tetrahydrodipicolinate synthase (A6Q2V4; by sequence model)
- Nitrobacter hamburgensis (strain DSM 10229 / NCIMB 13809 / X14): dapA, 4-hydroxy-tetrahydrodipicolinate synthase (Q1QL43; by sequence model)
- Nitrosococcus oceani (strain ATCC 19707 / BCRC 17464 / JCM 30415 / NCIMB 11848 / C-107): dapA, 4-hydroxy-tetrahydrodipicolinate synthase (Q3J869; by sequence model)
- Nitrosomonas europaea (strain ATCC 19718 / CIP 103999 / KCTC 2705 / NBRC 14298): dapA, 4-hydroxy-tetrahydrodipicolinate synthase (Q82SD7; by sequence model)
- Nitrosomonas eutropha (strain DSM 101675 / C91 / Nm57): dapA, 4-hydroxy-tetrahydrodipicolinate synthase (Q0AI27; by sequence model)
- Nitrosospira multiformis (strain ATCC 25196 / NCIMB 11849 / C 71): dapA, 4-hydroxy-tetrahydrodipicolinate synthase (Q2Y8S8; by sequence model)
- Nostoc punctiforme (strain ATCC 29133 / PCC 73102): dapA, 4-hydroxy-tetrahydrodipicolinate synthase (B2IT87; by sequence model)
- Nostoc sp. (strain PCC 7120 / SAG 25.82 / UTEX 2576): dapA, 4-hydroxy-tetrahydrodipicolinate synthase (Q8YQY1; by sequence model)
- Novosphingobium aromaticivorans (strain ATCC 700278 / DSM 12444 / CCUG 56034 / CIP 105152 / NBRC 16084 / F199): dapA, 4-hydroxy-tetrahydrodipicolinate synthase (Q2G8D6; by sequence model)
- Oceanobacillus iheyensis (strain DSM 14371 / CIP 107618 / JCM 11309 / KCTC 3954 / HTE831): dapA, 4-hydroxy-tetrahydrodipicolinate synthase (Q8EQJ1; by sequence model)
- Oenococcus oeni (strain ATCC BAA-331 / PSU-1): dapA, 4-hydroxy-tetrahydrodipicolinate synthase (Q04FS1; by sequence model)
- Oleidesulfovibrio alaskensis (strain ATCC BAA-1058 / DSM 17464 / G20) (Desulfovibrio alaskensis): dapA, 4-hydroxy-tetrahydrodipicolinate synthase (Q310Q2; by sequence model)
- Parabacteroides distasonis (strain ATCC 8503 / DSM 20701 / CIP 104284 / JCM 5825 / NCTC 11152): dapA, 4-hydroxy-tetrahydrodipicolinate synthase (A6LA57; by sequence model)
- Parasynechococcus marenigrum (strain WH8102): dapA, 4-hydroxy-tetrahydrodipicolinate synthase (Q7UA33; by sequence model)
- Parvibaculum lavamentivorans (strain DS-1 / DSM 13023 / NCIMB 13966): dapA, 4-hydroxy-tetrahydrodipicolinate synthase (A7HX36; by sequence model)
- Pasteurella multocida (strain Pm70): dapA, 4-hydroxy-tetrahydrodipicolinate synthase (Q9CLZ7; by sequence model)
- Pediococcus pentosaceus (strain ATCC 25745 / CCUG 21536 / LMG 10740 / 183-1w): dapA, 4-hydroxy-tetrahydrodipicolinate synthase (Q03HT2; by sequence model)
- Pelagibacter ubique (strain HTCC1062): dapA, 4-hydroxy-tetrahydrodipicolinate synthase (Q4FLS1; by sequence model)
- Pelobacter propionicus (strain DSM 2379 / NBRC 103807 / OttBd1): dapA, 4-hydroxy-tetrahydrodipicolinate synthase (A1ATI8; by sequence model)
- Pelodictyon phaeoclathratiforme (strain DSM 5477 / BU-1): dapA, 4-hydroxy-tetrahydrodipicolinate synthase (B4SE03; by sequence model)
- Pelotomaculum thermopropionicum (strain DSM 13744 / JCM 10971 / SI): dapA, 4-hydroxy-tetrahydrodipicolinate synthase (A5D2Q5; by sequence model)
- Persephonella marina (strain DSM 14350 / EX-H1): dapA, 4-hydroxy-tetrahydrodipicolinate synthase (C0QT41; by sequence model)
- Phenylobacterium zucineum (strain HLK1): dapA, 4-hydroxy-tetrahydrodipicolinate synthase (B4RCW4; by sequence model)
- Phocaeicola vulgatus (strain ATCC 8482 / DSM 1447 / JCM 5826 / CCUG 4940 / NBRC 14291 / NCTC 11154) (Bacteroides vulgatus): dapA, 4-hydroxy-tetrahydrodipicolinate synthase (A6L5G7; by sequence model)
- Photobacterium profundum (strain SS9): dapA, 4-hydroxy-tetrahydrodipicolinate synthase (Q6LN85; by sequence model)
- Polynucleobacter asymbioticus (strain DSM 18221 / CIP 109841 / QLW-P1DMWA-1) (Polynucleobacter necessarius subsp. asymbioticus): dapA, 4-hydroxy-tetrahydrodipicolinate synthase (A4SX51; by sequence model)
- Porphyromonas gingivalis (strain ATCC 33277 / DSM 20709 / CIP 103683 / JCM 12257 / NCTC 11834 / 2561): dapA, 4-hydroxy-tetrahydrodipicolinate synthase (B2RMB9; by sequence model)
- Prochlorococcus marinus (strain AS9601): dapA, 4-hydroxy-tetrahydrodipicolinate synthase (A2BTN4; by sequence model)
- Prochlorococcus marinus (strain MIT 9211): dapA, 4-hydroxy-tetrahydrodipicolinate synthase (A9BD97; by sequence model)
- Prochlorococcus marinus (strain MIT 9215): dapA, 4-hydroxy-tetrahydrodipicolinate synthase (A8G7F8; by sequence model)
- Prochlorococcus marinus (strain MIT 9301): dapA, 4-hydroxy-tetrahydrodipicolinate synthase (A3PFE1; by sequence model)
- Prochlorococcus marinus (strain MIT 9303): dapA, 4-hydroxy-tetrahydrodipicolinate synthase (A2C5R9; by sequence model)
- Prochlorococcus marinus (strain MIT 9312): dapA, 4-hydroxy-tetrahydrodipicolinate synthase (Q317Y9; by sequence model)
- Prochlorococcus marinus (strain MIT 9313): dapA, 4-hydroxy-tetrahydrodipicolinate synthase (Q7V990; by sequence model)
- Prochlorococcus marinus (strain MIT 9515): dapA, 4-hydroxy-tetrahydrodipicolinate synthase (A2BZ39; by sequence model)
- Prochlorococcus marinus (strain NATL2A): dapA, 4-hydroxy-tetrahydrodipicolinate synthase (Q46ID7; by sequence model)
- Prochlorococcus marinus (strain SARG / CCMP1375 / SS120): dapA, 4-hydroxy-tetrahydrodipicolinate synthase (P49423; by sequence model)
- Prochlorococcus marinus subsp. pastoris (strain CCMP1986 / NIES-2087 / MED4): dapA, 4-hydroxy-tetrahydrodipicolinate synthase (Q7UZK9; by sequence model)
- Prosthecochloris aestuarii (strain DSM 271 / SK 413): dapA, 4-hydroxy-tetrahydrodipicolinate synthase (B4S5J5; by sequence model)
- Protochlamydia amoebophila (strain UWE25): dapA, 4-hydroxy-tetrahydrodipicolinate synthase (Q6MDD9; by sequence model)
- Pseudoalteromonas atlantica (strain T6c / ATCC BAA-1087): dapA, 4-hydroxy-tetrahydrodipicolinate synthase (Q15SZ4; by sequence model)
- Pseudomonas aeruginosa (strain ATCC 15692 / DSM 22644 / CIP 104116 / JCM 14847 / LMG 12228 / 1C / PRS 101 / PAO1): dapA, 4-hydroxy-tetrahydrodipicolinate synthase (Q9I4W3; by sequence model)
- Pseudomonas putida (strain W619): dapA, 4-hydroxy-tetrahydrodipicolinate synthase (B1JDB7; by sequence model)
- Pseudomonas savastanoi pv. phaseolicola (strain 1448A / Race 6) (Pseudomonas syringae pv. phaseolicola (strain 1448A / Race 6)): dapA, 4-hydroxy-tetrahydrodipicolinate synthase (Q48LD5; by sequence model)
- Pseudomonas syringae pv. syringae (strain B728a): dapA, 4-hydroxy-tetrahydrodipicolinate synthase (Q4ZW75; by sequence model)
- Psychrobacter arcticus (strain DSM 17307 / VKM B-2377 / 273-4): dapA, 4-hydroxy-tetrahydrodipicolinate synthase (Q4FVD6; by sequence model)
- Psychrobacter sp. (strain PRwf-1): dapA, 4-hydroxy-tetrahydrodipicolinate synthase (A5WHC3; by sequence model)
- Psychromonas ingrahamii (strain DSM 17664 / CCUG 51855 / 37): dapA, 4-hydroxy-tetrahydrodipicolinate synthase (A1SVX2; by sequence model)
- Ralstonia nicotianae (strain ATCC BAA-1114 / GMI1000) (Ralstonia solanacearum): dapA, 4-hydroxy-tetrahydrodipicolinate synthase (Q8Y099; by sequence model)
- Rhizobium meliloti (Ensifer meliloti) (Sinorhizobium meliloti): dapA, 4-hydroxy-tetrahydrodipicolinate synthase (Q07607; by sequence model)
- Rhizobium meliloti (strain 1021) (Ensifer meliloti) (Sinorhizobium meliloti): dapA, 4-hydroxy-tetrahydrodipicolinate synthase (Q92R55; by sequence model)
- Rhizorhabdus wittichii (strain DSM 6014 / CCUG 31198 / JCM 15750 / NBRC 105917 / EY 4224 / RW1) (Sphingomonas wittichii): dapA, 4-hydroxy-tetrahydrodipicolinate synthase (A5V3L9; by sequence model)
- Rhodopseudomonas palustris (strain BisA53): dapA, 4-hydroxy-tetrahydrodipicolinate synthase (Q07M65; by sequence model)
- Rhodospirillum centenum (strain ATCC 51521 / SW): dapA, 4-hydroxy-tetrahydrodipicolinate synthase (B6IN13; by sequence model)
- Rickettsia africae (strain ESF-5): dapA, 4-hydroxy-tetrahydrodipicolinate synthase (C3PNF5; by sequence model)
- Rickettsia akari (strain Hartford): dapA, 4-hydroxy-tetrahydrodipicolinate synthase (A8GNF1; by sequence model)
- Rickettsia bellii (strain OSU 85-389): dapA, 4-hydroxy-tetrahydrodipicolinate synthase (A8GWS1; by sequence model)
- Rickettsia bellii (strain RML369-C): dapA, 4-hydroxy-tetrahydrodipicolinate synthase (Q1RIJ3; by sequence model)
- Rickettsia canadensis (strain McKiel): dapA, 4-hydroxy-tetrahydrodipicolinate synthase (A8EYZ4; by sequence model)
- Rickettsia conorii (strain ATCC VR-613 / Malish 7): dapA, 4-hydroxy-tetrahydrodipicolinate synthase (Q92I25; by sequence model)
- Rickettsia felis (strain ATCC VR-1525 / URRWXCal2) (Rickettsia azadi): dapA, 4-hydroxy-tetrahydrodipicolinate synthase (Q4ULR2; by sequence model)
- Rickettsia massiliae (strain Mtu5): dapA, 4-hydroxy-tetrahydrodipicolinate synthase (A8F1K3; by sequence model)
- Rickettsia montanensis: dapA, 4-hydroxy-tetrahydrodipicolinate synthase (Q9AKQ3; by sequence model)
- Rickettsia peacockii (strain Rustic): dapA, 4-hydroxy-tetrahydrodipicolinate synthase (C4K288; by sequence model)
- Rickettsia prowazekii (strain Madrid E): dapA, 4-hydroxy-tetrahydrodipicolinate synthase (O05969; by sequence model)
- Rickettsia rickettsii: dapA, 4-hydroxy-tetrahydrodipicolinate synthase (Q9AKJ9; by sequence model)
- Rickettsia rickettsii (strain Iowa): dapA, 4-hydroxy-tetrahydrodipicolinate synthase (B0BXJ1; by sequence model)
- Rickettsia rickettsii (strain Sheila Smith): dapA, 4-hydroxy-tetrahydrodipicolinate synthase (A8GS25; by sequence model)
- Rickettsia typhi (strain ATCC VR-144 / Wilmington): dapA, 4-hydroxy-tetrahydrodipicolinate synthase (Q9AKE4; by sequence model)
- Roseobacter denitrificans (strain ATCC 33942 / OCh 114) (Erythrobacter sp. (strain OCh 114)) (Roseobacter denitrificans): dapA, 4-hydroxy-tetrahydrodipicolinate synthase (Q16BK4; by sequence model)
- Ruegeria pomeroyi (strain ATCC 700808 / DSM 15171 / DSS-3) (Silicibacter pomeroyi): dapA, 4-hydroxy-tetrahydrodipicolinate synthase (Q5LMK7; by sequence model)
- Ruthia magnifica subsp. Calyptogena magnifica: dapA, 4-hydroxy-tetrahydrodipicolinate synthase (A1AVV3; by sequence model)
- Saccharophagus degradans (strain 2-40 / ATCC 43961 / DSM 17024): dapA, 4-hydroxy-tetrahydrodipicolinate synthase (Q21HE7; by sequence model)
- Salinibacter ruber (strain DSM 13855 / M31): dapA, 4-hydroxy-tetrahydrodipicolinate synthase (Q2S3M1; by sequence model)
- Salmonella arizonae (strain ATCC BAA-731 / CDC346-86 / RSK2980): dapA, 4-hydroxy-tetrahydrodipicolinate synthase (A9MHQ2; by sequence model)
- Salmonella paratyphi A (strain AKU_12601): dapA, 4-hydroxy-tetrahydrodipicolinate synthase (B5BB16; by sequence model)
- Salmonella paratyphi A (strain ATCC 9150 / SARB42): dapA, 4-hydroxy-tetrahydrodipicolinate synthase (Q5PLS1; by sequence model)
- Salmonella schwarzengrund (strain CVM19633): dapA, 4-hydroxy-tetrahydrodipicolinate synthase (B4TR62; by sequence model)
- Salmonella typhi: dapA, 4-hydroxy-tetrahydrodipicolinate synthase (Q8Z4R8; by sequence model)
- Salmonella typhimurium (strain LT2 / SGSC1412 / ATCC 700720): dapA, 4-hydroxy-tetrahydrodipicolinate synthase (Q8ZN71; by sequence model)
- Shewanella baltica (strain OS155 / ATCC BAA-1091): dapA, 4-hydroxy-tetrahydrodipicolinate synthase (A3D5N2; by sequence model)
- Shewanella baltica (strain OS185): dapA, 4-hydroxy-tetrahydrodipicolinate synthase (A6WPI6; by sequence model)
- Shewanella baltica (strain OS195): dapA, 4-hydroxy-tetrahydrodipicolinate synthase (A9L573; by sequence model)
- Shewanella baltica (strain OS223): dapA, 4-hydroxy-tetrahydrodipicolinate synthase (B8E724; by sequence model)
- Shewanella denitrificans (strain OS217 / ATCC BAA-1090 / DSM 15013): dapA, 4-hydroxy-tetrahydrodipicolinate synthase (Q12NF7; by sequence model)
- Shewanella frigidimarina (strain NCIMB 400): dapA, 4-hydroxy-tetrahydrodipicolinate synthase (Q082V3; by sequence model)
- Shewanella oneidensis (strain ATCC 700550 / JCM 31522 / CIP 106686 / LMG 19005 / NCIMB 14063 / MR-1): dapA, 4-hydroxy-tetrahydrodipicolinate synthase (Q8EFT7; by sequence model)
- Shewanella pealeana (strain ATCC 700345 / ANG-SQ1): dapA, 4-hydroxy-tetrahydrodipicolinate synthase (A8H415; by sequence model)
- Shewanella piezotolerans (strain WP3 / JCM 13877): dapA, 4-hydroxy-tetrahydrodipicolinate synthase (B8CMS5; by sequence model)
- Shewanella putrefaciens (strain CN-32 / ATCC BAA-453): dapA, 4-hydroxy-tetrahydrodipicolinate synthase (A4Y644; by sequence model)
- Shewanella sp. (strain ANA-3): dapA, 4-hydroxy-tetrahydrodipicolinate synthase (A0KVS0; by sequence model)
- Shewanella sp. (strain MR-4): dapA, 4-hydroxy-tetrahydrodipicolinate synthase (Q0HHQ6; by sequence model)
- Shewanella sp. (strain MR-7): dapA, 4-hydroxy-tetrahydrodipicolinate synthase (Q0HU08; by sequence model)
- Shewanella sp. (strain W3-18-1): dapA, 4-hydroxy-tetrahydrodipicolinate synthase (A1RKF2; by sequence model)
- Shigella boydii serotype 18 (strain CDC 3083-94 / BS512): dapA, 4-hydroxy-tetrahydrodipicolinate synthase (B2TXQ4; by sequence model)
- Shigella boydii serotype 4 (strain Sb227): dapA, 4-hydroxy-tetrahydrodipicolinate synthase (Q31Y13; by sequence model)
- Shigella dysenteriae serotype 1 (strain Sd197): dapA, 4-hydroxy-tetrahydrodipicolinate synthase (Q32D87; by sequence model)
- Shigella flexneri: dapA, 4-hydroxy-tetrahydrodipicolinate synthase (P0A6L3; by sequence model)
- Shigella flexneri serotype 5b (strain 8401): dapA, 4-hydroxy-tetrahydrodipicolinate synthase (Q0T239; by sequence model)
- Shigella sonnei (strain Ss046): dapA, 4-hydroxy-tetrahydrodipicolinate synthase (Q3YZ74; by sequence model)
- Sodalis glossinidius (strain morsitans): dapA, 4-hydroxy-tetrahydrodipicolinate synthase (Q2NS74; by sequence model)
- Sorangium cellulosum (strain So ce56) (Polyangium cellulosum (strain So ce56)): dapA, 4-hydroxy-tetrahydrodipicolinate synthase (A9FHA5; by sequence model)
- Sphingopyxis alaskensis (strain DSM 13593 / LMG 18877 / RB2256) (Sphingomonas alaskensis): dapA, 4-hydroxy-tetrahydrodipicolinate synthase (Q1GSC8; by sequence model)
- Staphylococcus aureus (strain COL): dapA, 4-hydroxy-tetrahydrodipicolinate synthase (Q5HG25; by sequence model)
- Staphylococcus aureus (strain JH1): dapA, 4-hydroxy-tetrahydrodipicolinate synthase (A6U1L6; by sequence model)
- Staphylococcus aureus (strain JH9): dapA, 4-hydroxy-tetrahydrodipicolinate synthase (A5ISS7; by sequence model)
- Staphylococcus aureus (strain MRSA252): dapA, 4-hydroxy-tetrahydrodipicolinate synthase (Q6GH13; by sequence model)
- Staphylococcus aureus (strain MSSA476): dapA, 4-hydroxy-tetrahydrodipicolinate synthase (Q6G9G6; by sequence model)
- Staphylococcus aureus (strain MW2): dapA, 4-hydroxy-tetrahydrodipicolinate synthase (Q8NWS5; by sequence model)
- Staphylococcus aureus (strain Mu3 / ATCC 700698): dapA, 4-hydroxy-tetrahydrodipicolinate synthase (A7X271; by sequence model)
- Staphylococcus aureus (strain Mu50 / ATCC 700699): dapA, 4-hydroxy-tetrahydrodipicolinate synthase (P63947; by sequence model)
- Staphylococcus aureus (strain N315): dapA, 4-hydroxy-tetrahydrodipicolinate synthase (P63948; by sequence model)
- Staphylococcus aureus (strain NCTC 8325 / PS 47): dapA, 4-hydroxy-tetrahydrodipicolinate synthase (Q9EZ12; by sequence model)
- Staphylococcus aureus (strain Newman): dapA, 4-hydroxy-tetrahydrodipicolinate synthase (A6QGU6; by sequence model)
- Staphylococcus aureus (strain USA300 / TCH1516): dapA, 4-hydroxy-tetrahydrodipicolinate synthase (A8Z3X3; by sequence model)
- Staphylococcus aureus (strain USA300): dapA, 4-hydroxy-tetrahydrodipicolinate synthase (Q2FH43; by sequence model)
- Staphylococcus aureus (strain bovine RF122 / ET3-1): dapA, 4-hydroxy-tetrahydrodipicolinate synthase (Q2YXX4; by sequence model)
- Staphylococcus carnosus (strain TM300): dapA, 4-hydroxy-tetrahydrodipicolinate synthase (B9DP23; by sequence model)
- Staphylococcus epidermidis (strain ATCC 12228 / FDA PCI 1200): dapA, 4-hydroxy-tetrahydrodipicolinate synthase (Q8CP96; by sequence model)
- Staphylococcus epidermidis (strain ATCC 35984 / DSM 28319 / BCRC 17069 / CCUG 31568 / BM 3577 / RP62A): dapA, 4-hydroxy-tetrahydrodipicolinate synthase (Q5HPE7; by sequence model)
- Staphylococcus haemolyticus (strain JCSC1435): dapA, 4-hydroxy-tetrahydrodipicolinate synthase (Q4L6A0; by sequence model)
- Staphylococcus saprophyticus subsp. saprophyticus (strain ATCC 15305 / DSM 20229 / NCIMB 8711 / NCTC 7292 / S-41): dapA, 4-hydroxy-tetrahydrodipicolinate synthase (Q49XJ7; by sequence model)
- Stenotrophomonas maltophilia (strain K279a): dapA, 4-hydroxy-tetrahydrodipicolinate synthase (B2FL61; by sequence model)
- Stenotrophomonas maltophilia (strain R551-3): dapA, 4-hydroxy-tetrahydrodipicolinate synthase (B4SRX7; by sequence model)
- Streptococcus gordonii (strain Challis / ATCC 35105 / BCRC 15272 / CH1 / DL1 / V288): dapA, 4-hydroxy-tetrahydrodipicolinate synthase (A8AXI2; by sequence model)
- Streptococcus mutans serotype c (strain ATCC 700610 / UA159): dapA, 4-hydroxy-tetrahydrodipicolinate synthase (Q8DUE5; by sequence model)
- Streptococcus pneumoniae (strain 70585): dapA, 4-hydroxy-tetrahydrodipicolinate synthase (C1C6Z0; by sequence model)
- Streptococcus pneumoniae (strain ATCC 700669 / Spain 23F-1): dapA, 4-hydroxy-tetrahydrodipicolinate synthase (B8ZPG7; by sequence model)
- Streptococcus pneumoniae (strain ATCC BAA-255 / R6): dapA, 4-hydroxy-tetrahydrodipicolinate synthase (Q8DPZ9; by sequence model)
- Streptococcus pneumoniae (strain CGSP14): dapA, 4-hydroxy-tetrahydrodipicolinate synthase (B2IPH2; by sequence model)
- Streptococcus pneumoniae (strain Hungary19A-6): dapA, 4-hydroxy-tetrahydrodipicolinate synthase (B1IBH4; by sequence model)
- Streptococcus pneumoniae (strain JJA): dapA, 4-hydroxy-tetrahydrodipicolinate synthase (C1CE08; by sequence model)
- Streptococcus pneumoniae (strain P1031): dapA, 4-hydroxy-tetrahydrodipicolinate synthase (C1CK93; by sequence model)
- Streptococcus pneumoniae (strain Taiwan19F-14): dapA, 4-hydroxy-tetrahydrodipicolinate synthase (C1CRD6; by sequence model)
- Streptococcus pneumoniae serotype 19F (strain G54): dapA, 4-hydroxy-tetrahydrodipicolinate synthase (B5E4D5; by sequence model)
- Streptococcus pneumoniae serotype 2 (strain D39 / NCTC 7466): dapA, 4-hydroxy-tetrahydrodipicolinate synthase (Q04KR9; by sequence model)
- Streptococcus pneumoniae serotype 4 (strain ATCC BAA-334 / TIGR4): dapA, 4-hydroxy-tetrahydrodipicolinate synthase (Q97R25; by sequence model)
- Streptococcus sanguinis (strain SK36): dapA, 4-hydroxy-tetrahydrodipicolinate synthase (A3CN43; by sequence model)
- Streptococcus suis (strain 05ZYH33): dapA, 4-hydroxy-tetrahydrodipicolinate synthase (A4VU96; by sequence model)
- Streptococcus suis (strain 98HAH33): dapA, 4-hydroxy-tetrahydrodipicolinate synthase (A4W0I7; by sequence model)
- Streptococcus thermophilus (strain ATCC BAA-491 / LMD-9): dapA, 4-hydroxy-tetrahydrodipicolinate synthase (Q03K16; by sequence model)
- Streptococcus uberis (strain ATCC BAA-854 / 0140J): dapA, 4-hydroxy-tetrahydrodipicolinate synthase (B9DS79; by sequence model)
- Streptomyces coelicolor (strain ATCC BAA-471 / A3(2) / M145): dapA2, 4-hydroxy-tetrahydrodipicolinate synthase 2 (O86841; by sequence model); dapA1, 4-hydroxy-tetrahydrodipicolinate synthase 1 (Q9X9W0; by sequence model)
- Stutzerimonas stutzeri (strain A1501) (Pseudomonas stutzeri): dapA, 4-hydroxy-tetrahydrodipicolinate synthase (A4VN86; by sequence model)
- Sulfurihydrogenibium sp. (strain YO3AOP1): dapA, 4-hydroxy-tetrahydrodipicolinate synthase (B2V6F1; by sequence model)
- Sulfurimonas denitrificans (strain ATCC 33889 / DSM 1251) (Thiomicrospira denitrificans (strain ATCC 33889 / DSM 1251)): dapA, 4-hydroxy-tetrahydrodipicolinate synthase (Q30R77; by sequence model)
- Sulfurovum sp. (strain NBC37-1): dapA, 4-hydroxy-tetrahydrodipicolinate synthase (A6Q8F8; by sequence model)
- Symbiobacterium thermophilum (strain DSM 24528 / JCM 14929 / IAM 14863 / T): dapA, 4-hydroxy-tetrahydrodipicolinate synthase (Q67P59; by sequence model)
- Synechococcus elongatus (strain ATCC 33912 / PCC 7942 / FACHB-805) (Anacystis nidulans R2): dapA, 4-hydroxy-tetrahydrodipicolinate synthase (Q31M42; by sequence model)
- Synechococcus sp. (strain ATCC 27144 / PCC 6301 / SAUG 1402/1) (Anacystis nidulans): dapA, 4-hydroxy-tetrahydrodipicolinate synthase (Q5MZT3; by sequence model)
- Synechococcus sp. (strain CC9311): dapA, 4-hydroxy-tetrahydrodipicolinate synthase (Q0IE16; by sequence model)
- Synechococcus sp. (strain CC9605): dapA, 4-hydroxy-tetrahydrodipicolinate synthase (Q3ANI5; by sequence model)
- Synechococcus sp. (strain CC9902): dapA, 4-hydroxy-tetrahydrodipicolinate synthase (Q3B0T8; by sequence model)
- Synechococcus sp. (strain JA-2-3B'a(2-13)) (Cyanobacteria bacterium Yellowstone B-Prime): dapA, 4-hydroxy-tetrahydrodipicolinate synthase (Q2JQ67; by sequence model)
- Synechococcus sp. (strain JA-3-3Ab) (Cyanobacteria bacterium Yellowstone A-Prime): dapA, 4-hydroxy-tetrahydrodipicolinate synthase (Q2JWL7; by sequence model)
- Synechococcus sp. (strain RCC307): dapA, 4-hydroxy-tetrahydrodipicolinate synthase (A5GQ13; by sequence model)
- Synechococcus sp. (strain WH7803): dapA, 4-hydroxy-tetrahydrodipicolinate synthase (A5GHT4; by sequence model)
- Synechocystis sp. (strain ATCC 27184 / PCC 6803 / Kazusa): dapA, 4-hydroxy-tetrahydrodipicolinate synthase (Q55513; by sequence model)
- Syntrophobacter fumaroxidans (strain DSM 10017 / MPOB): dapA, 4-hydroxy-tetrahydrodipicolinate synthase (A0LEA7; by sequence model)
- Syntrophotalea carbinolica (strain DSM 2380 / NBRC 103641 / GraBd1) (Pelobacter carbinolicus): dapA, 4-hydroxy-tetrahydrodipicolinate synthase (Q3A1U7; by sequence model)
- Syntrophus aciditrophicus (strain SB): dapA, 4-hydroxy-tetrahydrodipicolinate synthase (Q2LTA1; by sequence model)
- Teredinibacter turnerae (strain ATCC 39867 / T7901): dapA, 4-hydroxy-tetrahydrodipicolinate synthase (C5BQD1; by sequence model)
- Thermoanaerobacter pseudethanolicus (strain ATCC 33223 / 39E) (Clostridium thermohydrosulfuricum): dapA, 4-hydroxy-tetrahydrodipicolinate synthase (B0KAL7; by sequence model)
- Thermoanaerobacter sp. (strain X514): dapA, 4-hydroxy-tetrahydrodipicolinate synthase (B0K4I3; by sequence model)
- Thermodesulfovibrio yellowstonii (strain ATCC 51303 / DSM 11347 / YP87): dapA, 4-hydroxy-tetrahydrodipicolinate synthase (B5YKK4; by sequence model)
- Thermomicrobium roseum (strain ATCC 27502 / DSM 5159 / P-2): dapA, 4-hydroxy-tetrahydrodipicolinate synthase (B9KY71; by sequence model)
- Thermosipho africanus (strain TCF52B): dapA, 4-hydroxy-tetrahydrodipicolinate synthase (B7IF13; by sequence model)
- Thermosipho melanesiensis (strain DSM 12029 / CIP 104789 / BI429): dapA, 4-hydroxy-tetrahydrodipicolinate synthase (A6LP58; by sequence model)
- Thermosynechococcus vestitus (strain NIES-2133 / IAM M-273 / BP-1): dapA, 4-hydroxy-tetrahydrodipicolinate synthase (Q8DJK4; by sequence model)
- Thermotoga maritima (strain ATCC 43589 / DSM 3109 / JCM 10099 / NBRC 100826 / MSB8): dapA, 4-hydroxy-tetrahydrodipicolinate synthase (Q9X1K9; by sequence model)
- Thermotoga neapolitana (strain ATCC 49049 / DSM 4359 / NBRC 107923 / NS-E): dapA, 4-hydroxy-tetrahydrodipicolinate synthase (B9K865; by sequence model)
- Thermotoga petrophila (strain ATCC BAA-488 / DSM 13995 / JCM 10881 / RKU-1): dapA, 4-hydroxy-tetrahydrodipicolinate synthase (A5IM62; by sequence model)
- Thermotoga sp. (strain RQ2): dapA, 4-hydroxy-tetrahydrodipicolinate synthase (B1LBR1; by sequence model)
- Thermus thermophilus (strain ATCC 27634 / DSM 579 / HB8): dapA, 4-hydroxy-tetrahydrodipicolinate synthase (Q5SJQ1; by sequence model)
- Thermus thermophilus (strain ATCC BAA-163 / DSM 7039 / HB27): dapA, 4-hydroxy-tetrahydrodipicolinate synthase (Q72K27; by sequence model)
- Thioalkalivibrio sulfidiphilus (strain HL-EbGR7): dapA, 4-hydroxy-tetrahydrodipicolinate synthase (B8GN57; by sequence model)
- Thiobacillus denitrificans (strain ATCC 25259 / T1): dapA, 4-hydroxy-tetrahydrodipicolinate synthase (Q3SJU8; by sequence model)
- Trichlorobacter lovleyi (strain ATCC BAA-1151 / DSM 17278 / SZ) (Geobacter lovleyi): dapA, 4-hydroxy-tetrahydrodipicolinate synthase (B3E936; by sequence model)
- Triticum aestivum (Wheat): 4-hydroxy-tetrahydrodipicolinate synthase 1, chloroplastic (P24846); 4-hydroxy-tetrahydrodipicolinate synthase 2, chloroplastic (P24847)
- Vibrio cholerae serotype O1 (strain ATCC 39315 / El Tor Inaba N16961): dapA, 4-hydroxy-tetrahydrodipicolinate synthase (Q9KQ47; by sequence model)
- Vibrio cholerae serotype O1 (strain ATCC 39541 / Classical Ogawa 395 / O395): dapA, 4-hydroxy-tetrahydrodipicolinate synthase (A5F699; by sequence model)
- Vibrio cholerae serotype O1 (strain M66-2): dapA, 4-hydroxy-tetrahydrodipicolinate synthase (C3LPG2; by sequence model)
- Vibrio vulnificus (strain CMCP6): dapA, 4-hydroxy-tetrahydrodipicolinate synthase (Q8DBB0; by sequence model)
- Vibrio vulnificus (strain YJ016): dapA, 4-hydroxy-tetrahydrodipicolinate synthase (Q7MIL2; by sequence model)
- Wigglesworthia glossinidia brevipalpis: dapA, 4-hydroxy-tetrahydrodipicolinate synthase (Q8D2M3; by sequence model)
- Wolbachia pipientis subsp. Culex pipiens (strain wPip): dapA, 4-hydroxy-tetrahydrodipicolinate synthase (B3CM06; by sequence model)
- Wolbachia pipientis wMel: dapA, 4-hydroxy-tetrahydrodipicolinate synthase (Q73H02; by sequence model)
- Wolinella succinogenes (strain ATCC 29543 / DSM 1740 / CCUG 13145 / JCM 31913 / LMG 7466 / NCTC 11488 / FDC 602W) (Vibrio succinogenes): dapA, 4-hydroxy-tetrahydrodipicolinate synthase (Q7M7L6; by sequence model)
- Xanthomonas campestris pv. campestris (strain ATCC 33913 / DSM 3586 / NCPPB 528 / LMG 568 / P 25): dapA, 4-hydroxy-tetrahydrodipicolinate synthase (Q8P9V6; by sequence model)
- Xanthomonas citri pv. citri (strain 306): dapA, 4-hydroxy-tetrahydrodipicolinate synthase (Q8PLN5; by sequence model)
- Xylella fastidiosa (strain 9a5c): dapA, 4-hydroxy-tetrahydrodipicolinate synthase (Q9PER5; by sequence model)
- Xylella fastidiosa (strain Temecula1 / ATCC 700964): dapA, 4-hydroxy-tetrahydrodipicolinate synthase (Q87AT3; by sequence model)
- Yersinia enterocolitica serotype O:8 / biotype 1B (strain NCTC 13174 / 8081): dapA, 4-hydroxy-tetrahydrodipicolinate synthase (A1JL07; by sequence model)
- Yersinia pestis: dapA, 4-hydroxy-tetrahydrodipicolinate synthase (Q8ZCD0; by sequence model)
- Yersinia pestis (strain Pestoides F): dapA, 4-hydroxy-tetrahydrodipicolinate synthase (A4TMN2; by sequence model)
- Yersinia pseudotuberculosis serotype I (strain IP32953): dapA, 4-hydroxy-tetrahydrodipicolinate synthase (Q668F7; by sequence model)
- Yersinia pseudotuberculosis serotype O:1b (strain IP 31758): dapA, 4-hydroxy-tetrahydrodipicolinate synthase (A7FG49; by sequence model)
- Zea mays (Maize): 4-hydroxy-tetrahydrodipicolinate synthase, chloroplastic (P26259)
- Zymomonas mobilis subsp. mobilis (strain ATCC 31821 / ZM4 / CP4): dapA, 4-hydroxy-tetrahydrodipicolinate synthase (Q5NPL6; by sequence model)

Literature: PMID:8993314
